Drl-2
Organism: Drosophila melanogaster

Ligands in cell-cell communication lists:
1. Wnt5 (Protein Wnt-5): listed by FlyPhoneDB, FlyPhoneDB2; other; high rank; annotation
2. CG31999: listed by FlyPhoneDB2; other; moderate rank; prediction